Mitochondrial pathway: mtDNA replication
Species: Mus musculus
Database: MitoCarta3.0 (Rath et al. 2021, PMID:33174596)
Parent terms: is a mtDNA maintenance

Members (14):
- Dna2 (DNA replication helicase/nuclease 2): (matrix)
- Exog (exo/endonuclease G): (inner membrane)
- Lig3 (ligase III, DNA, ATP-dependent): (matrix)
- Mgme1 (mitochondrial genome maintenance exonuclease 1): (matrix)
- Polg (polymerase (DNA directed), gamma): (matrix)
- Polg2 (polymerase (DNA directed), gamma 2, accessory subunit): (matrix)
- Polrmt (polymerase (RNA) mitochondrial (DNA directed)): (matrix)
- Rnaseh1 (ribonuclease H1): (matrix)
- Ssbp1 (single-stranded DNA binding protein 1): (matrix)
- Tfam (transcription factor A, mitochondrial): (matrix)
- Tfb2m (transcription factor B2, mitochondrial): (matrix)
- Top1mt (DNA topoisomerase 1, mitochondrial): (matrix)
- Top3a (topoisomerase (DNA) III alpha): (matrix)
- Twnk (twinkle mtDNA helicase): (matrix)
